Reaction: 2 D-xylose = D-xylobiose + H2O
Mass and charge balanced.
Compounds:
- D-xylose (MNXM169454; chebi:53455), C5H10O5, charge 0, SMILES OC1OC[C@@H](O)[C@H](O)[C@H]1O
- D-xylobiose (MNXM741543; chebi:28309), C10H18O9, charge 0, SMILES OC1OC[C@@H](O[C@@H]2OC[C@@H](O)[C@H](O)[C@H]2O)[C@H](O)[C@H]1O
- H2O (WATER; mnx:WATER), H2O, charge 0, SMILES [H]O[H]

The same reaction in each source database:
- ModelSEED: H2O + Xylobiose = 2 Xylose

Names: beta-1,4-xylosidase; rll_462

Source identifiers: ModelSEED rxn11293
MetaNetX MNXR146761
